NUP133 (SGD:S000001790)
GO-CAM causal activity model. Organism: Saccharomyces cerevisiae S288C.

Annotated activities:
- NUP133 acts in mRNA export from nucleus in response to heat stress [PMID 18258809]
- NUP133 acts in positive regulation of transcription by RNA polymerase II [PMID 22110603]
- NUP133 acts in poly(A)+ mRNA export from nucleus [PMID 21036941]
- NUP133 acts in silent mating-type cassette heterochromatin formation [PMID 21818277]
- NUP133 acts in protein import into nucleus (part of cellular response to heat; input GSP1) [PMID 12730220]
- NUP133 acts in double-strand break repair [PMID 15725626]
- NUP133 acts in nuclear pore localization [PMID 22331846]
- NUP133 acts in post-transcriptional tethering of RNA polymerase II gene DNA at nuclear periphery [PMID 20932479]
- NUP133 acts in telomere tethering at nuclear periphery [PMID 16418532]
- NUP133 acts in subtelomeric heterochromatin formation [PMID 16418532]
- NUP133 acts in tRNA export from nucleus [PMID 8524308]
- NUP133 acts in positive regulation of DNA-templated transcription [PMID 15817685]
- NUP133 acts in negative regulation of transcription by RNA polymerase II [PMID 22110603]
- NUP133 has structural constituent of nuclear pore [PMID 22331846]
Other statements:
- NUP133 (located in cytosol) [PMID 22932476]
- NUP133 (located in nucleus) [PMID 22932476]
- NUP133 (part of nuclear pore outer ring) [PMID 11823431]
- NUP133 (part of nuclear pore) [PMID 10684247]
- poly(A)+ mRNA export from nucleus